Regulon: GlcR regulon
Organism: Bifidobacterium breve DSM 20213
Source: RegPrecise 3
Regulator type: Transcription factor
Size: 2 genes in 1 operons
Method: comparative genomics reconstruction; positions are relative to the first gene's start codon
Biological process: Glucose utilization
Regulator family: BglG
Regulator locus tag: BIFBRE_00328
Regulog: GlcR - Bifidobacteriaceae

Regulated operons:
- ptsG-glcR. Site: AGGGTTGCTACTC-(7)-GAGGCAAGACCTG at -192 (score 9.3). Genes: ptsG (BIFBRE_00327): PTS system, glucose-specific IIABC component; glcR (BIFBRE_00328): Glucose utilization antiterminator, BglG family.
